MNXR167338: reaction in the MetaNetX namespace

Reaction: 1-(9Z)-octadecenoyl-2-(11Z)-octadecenoyl-sn-glycero-3-phosphate (MNXM66668) + CoA (MNXM727276) = (11Z)-octadecenoyl-CoA (MNXM728520) + 1-(9Z-octadecenoyl)-sn-glycero-3-phosphate (MNXM734215)
Mass and charge balanced.
Compounds:
- 1-(9Z)-octadecenoyl-2-(11Z)-octadecenoyl-sn-glycero-3-phosphate (MNXM66668; chebi:75122), C39H71O8P, charge -2, SMILES CCCCCC/C=C\CCCCCCCCCC(=O)O[C@H](COC(=O)CCCCCCC/C=C\CCCCCCCC)COP(=O)([O-])[O-]
- CoA (MNXM727276; chebi:57287), C21H32N7O16P3S, charge -4, SMILES CC(C)(COP(=O)([O-])OP(=O)([O-])OC[C@H]1O[C@@H](N2C=NC3=C2N=CN=C3N)[C@H](O)[C@@H]1OP(=O)([O-])[O-])[C@@H](O)C(=O)NCCC(=O)NCCS
- (11Z)-octadecenoyl-CoA (MNXM728520; chebi:75121), C39H64N7O17P3S, charge -4, SMILES CCCCCC/C=C\CCCCCCCCCC(=O)SCCNC(=O)CCNC(=O)[C@H](O)C(C)(C)COP(=O)([O-])OP(=O)([O-])OC[C@H]1O[C@@H](N2C=NC3=C2N=CN=C3N)[C@H](O)[C@@H]1OP(=O)([O-])[O-]
- 1-(9Z-octadecenoyl)-sn-glycero-3-phosphate (MNXM734215; chebi:74544), C21H39O7P, charge -2, SMILES CCCCCCCC/C=C\CCCCCCCC(=O)OC[C@@H](O)COP(=O)([O-])[O-]

The same reaction in each source database:
- Rhea 37603: (11Z)-octadecenoyl-CoA + 1-(9Z-octadecenoyl)-sn-glycero-3-phosphate = 1-(9Z)-octadecenoyl-2-(11Z)-octadecenoyl-sn-glycero-3-phosphate + CoA
